A-304121
Type: synthetic organic

Targets:
- H3 receptor [HRH3] (antagonist; pKi 6.1; human; PMID 12606603, 15294456)
- H3 receptor [Hrh3] (antagonist; pKi 8.6; rat; PMID 12606603, 15294456)